(17S)-hydroperoxy-(4Z,7Z,10Z,13Z,15E,19Z)-docosahexaenoate + 2 glutathione = (17S)-hydroxy-(4Z,7Z,10Z,13Z,15E,19Z)-docosahexaenoate + glutathione disulfide + H2O
Rhea reaction RHEA:76715

Participants:
- (17S)-hydroperoxy-(4Z,7Z,10Z,13Z,15E,19Z)-docosahexaenoate [(4Z,7Z,10Z,13Z,15E,17S,19Z)-17-hydroperoxydocosahexaenoate]: CHEBI:133795; formula C22H31O4, charge -1; SMILES CC/C=C\C[C@@H](/C=C/C=C\C/C=C\C/C=C\C/C=C\CCC(=O)[O-])OO
- 2 x glutathione [glutathionate(1−)]: CHEBI:57925; formula C10H16N3O6S, charge -1; SMILES [NH3+][C@@H](CCC(=O)N[C@@H](CS)C(=O)NCC(=O)[O-])C(=O)[O-]
- (17S)-hydroxy-(4Z,7Z,10Z,13Z,15E,19Z)-docosahexaenoate [(17S)-HDHA(1−)]: CHEBI:195403; formula C22H31O3, charge -1; SMILES CC/C=C\C[C@H](O)/C=C/C=C\C/C=C\C/C=C\C/C=C\CCC(=O)[O-]
- glutathione disulfide [glutathione disulfide(2−)]: CHEBI:58297; formula C20H30N6O12S2, charge -2; SMILES [NH3+][C@@H](CCC(=O)N[C@@H](CSSC[C@H](NC(=O)CC[C@H]([NH3+])C(=O)[O-])C(=O)NCC(=O)[O-])C(=O)NCC(=O)[O-])C(=O)[O-]
- H2O [water]: CHEBI:15377; formula H2O, charge 0; SMILES O
Reaction SMILES (left to right): CC/C=C\C[C@@H](/C=C/C=C\C/C=C\C/C=C\C/C=C\CCC(=O)[O-])OO.[NH3+][C@@H](CCC(=O)N[C@@H](CS)C(=O)NCC(=O)[O-])C(=O)[O-].[NH3+][C@@H](CCC(=O)N[C@@H](CS)C(=O)NCC(=O)[O-])C(=O)[O-]>>CC/C=C\C[C@H](O)/C=C/C=C\C/C=C\C/C=C\C/C=C\CCC(=O)[O-].[NH3+][C@@H](CCC(=O)N[C@@H](CSSC[C@H](NC(=O)CC[C@H]([NH3+])C(=O)[O-])C(=O)NCC(=O)[O-])C(=O)NCC(=O)[O-])C(=O)[O-].[H]O[H]
Status: approved, chemically balanced.
Gene Ontology function: GO:0047066 phospholipid-hydroperoxide glutathione peroxidase activity
Cross-references: Reactome R-HSA-9020273.3
Specific form of: a hydroperoxy polyunsaturated fatty acid + 2 glutathione = a hydroxy polyunsaturated fatty acid + glutathione disulfide + H2O (RHEA:19057)

Enzymes curated in Swiss-Prot (20 proteins, 12 organisms):
- Homo sapiens (Human): GPX1, Glutathione peroxidase 1 (P07203; physiological direction left-to-right; experimental; PMID:36608588); GPX4, Phospholipid hydroperoxide glutathione peroxidase GPX4 (P36969; physiological direction left-to-right; experimental; PMID:36608588)
- Bos taurus (Bovine): GPX1, Glutathione peroxidase 1 (P00435; physiological direction left-to-right; by similarity); GPX4, Phospholipid hydroperoxide glutathione peroxidase (Q9N2J2; physiological direction left-to-right; by similarity)
- Callithrix jacchus (White-tufted-ear marmoset) (Simia Jacchus): GPX1, Glutathione peroxidase 1 (Q0EF99; physiological direction left-to-right; by similarity); GPX4, Phospholipid hydroperoxide glutathione peroxidase (Q32QL6; physiological direction left-to-right; by similarity)
- Hylobates lar (Lar gibbon) (White-handed gibbon): GPX4, Phospholipid hydroperoxide glutathione peroxidase (Q4AEH1; physiological direction left-to-right; by similarity)
- Macaca fuscata fuscata (Japanese macaque): GPX4, Phospholipid hydroperoxide glutathione peroxidase (Q4AEH0; physiological direction left-to-right; by similarity); GPX1, Glutathione peroxidase 1 (Q865R2; physiological direction left-to-right; by similarity)
- Mus musculus (Mouse): Gpx4, Phospholipid hydroperoxide glutathione peroxidase GPX4 (O70325; physiological direction left-to-right; by similarity); Gpx1, Glutathione peroxidase 1 (P11352; physiological direction left-to-right; by similarity)
- Oryctolagus cuniculus (Rabbit): GPX1, Glutathione peroxidase 1 (P11909; physiological direction left-to-right; by similarity)
- Pan troglodytes (Chimpanzee): GPX1, Glutathione peroxidase 1 (Q0EFA0; physiological direction left-to-right; by similarity)
- Pongo pygmaeus (Bornean orangutan): GPX4, Phospholipid hydroperoxide glutathione peroxidase (Q4AEH2; physiological direction left-to-right; by similarity); GPX1, Glutathione peroxidase 1 (Q4AEI3; physiological direction left-to-right; by similarity)
- Rattus norvegicus (Rat): Gpx1, Glutathione peroxidase 1 (P04041; physiological direction left-to-right; by similarity); Gpx4, Phospholipid hydroperoxide glutathione peroxidase (P36970; physiological direction left-to-right; by similarity)
- Sapajus apella (Brown-capped capuchin) (Cebus apella): GPX1, Glutathione peroxidase 1 (Q4AEI1; physiological direction left-to-right; by similarity)
- Sus scrofa (Pig): GPX4, Phospholipid hydroperoxide glutathione peroxidase (P36968; physiological direction left-to-right; by similarity); GPX1, Glutathione peroxidase 1 (Q8MJ14; physiological direction left-to-right; by similarity)

Literature: PMID:36608588
